Pathway: peptidoglycan biosynthesis
Organism: Kineococcus radiotolerans (strain ATCC BAA-149 / DSM 14245 / SRS30216)

Class: Cell wall biogenesis

Member: D-alanine--D-alanine ligase, gene ddl (Krad_1363), UniProt A6W7R2, EC 6.3.2.4
  2 D-alanine + ATP = D-alanyl-D-alanine + ADP + phosphate + H(+) [RHEA:11224]
  Cofactors: Mg(2+), Mn(2+)
  Location: Cytoplasm
  Function: Cell wall formation.
  Evidence for the pathway: by sequence model
Member: Phospho-N-acetylmuramoyl-pentapeptide-transferase, gene mraY (Krad_3202), UniProt A6WCX7, EC 2.7.8.13
  UDP-N-acetyl-alpha-D-muramoyl-L-alanyl-gamma-D-glutamyl-meso-2,6-diaminopimeloyl-D-alanyl-D-alanine + di-trans,octa-cis-undecaprenyl phosphate = di-trans,octa-cis-undecaprenyl diphospho-N-acetyl-alpha-D-muramoyl-L-alanyl-D-glutamyl-meso-2,6-diaminopimeloyl-D-alanyl-D-alanine + UMP [RHEA:28386]
  Cofactors: Mg(2+)
  Location: Cell membrane; Multi-pass membrane protein
  Function: Catalyzes the initial step of the lipid cycle reactions in the biosynthesis of the cell wall peptidoglycan: transfers peptidoglycan precursor phospho-MurNAc-pentapeptide from UDP-MurNAc-pentapeptide onto the lipid carrier undecaprenyl phosphate, yielding undecaprenyl-pyrophosphoryl-MurNAc-pentapeptide, known as lipid I.
  Evidence for the pathway: by sequence model
Member: UDP-N-acetylmuramate--L-alanine ligase, gene murC (Krad_3198), UniProt A6WCX3, EC 6.3.2.8
  UDP-N-acetyl-alpha-D-muramate + L-alanine + ATP = UDP-N-acetyl-alpha-D-muramoyl-L-alanine + ADP + phosphate + H(+) [RHEA:23372]
  Location: Cytoplasm
  Evidence for the pathway: by sequence model
